Organism: Saccharomyces cerevisiae S288C
Source: CYC2008 curated catalogue

Subunits:
MSH2
MSH3

Method: Reconstituted Complex
References: PMID 8805366

Complex: MSH2p/MSH3p complex